Role of the endocannabinoid system in regulating glucocorticoid effects on memory consolidation
Glucocorticoid-induced enhancement of extinction—from animal models to clinical trials. Dominique de Quervain, et al. Psychopharmacology (Berl). 2019;236(1):183-199. PMC6373196, F2

Role of the endocannabinoid system in regulating glucocorticoid effects on memory consolidation. Glucocorticoids, released during emotionally arousing situations, bind to a membrane-bound GR, and activate the intracellular cAMP/PKA signaling cascade. This triggers the release of endocannabinoids, particularly anandamide (AEA). Anandamide then activates CB1 receptors on GABAergic interneurons and thereby inhibits GABA release. This subsequently disinhibits norepinephrine (NE) release and increases the excitability of pyramidal neurons within the basolateral amygdala. This overall increases the sensitivity of basolateral amygdala neurons to the effects of norepinephrine and results in an increased activation of the cAMP (cyclic adenosine monophosphate) / PKA (protein kinase A) pathway and phosphorylation of the transcription factor CREB (cAMP response-element binding) protein. These stress hormone effects in the basolateral amygdala are required for enhancement of memory for emotionally arousing experiences by influencing information storage processes in other brain regions. Adapted from Atsak et al., Neuropsychopharmacology,

Text mining of the figure suggests these Homo sapiens genes: PRKAR1A, PRKACG, PRKAR2A, PRKACB, CNR1, PRKACA, PRKAR1B, PRKAR2B
